# ferric enterobactin receptor
KEGG ortholog K19611
Symbol: fepA, pfeA, iroN, pirA

Pathways:
- Two-component system (map02020)

Functional classification:
- KEGG Orthology (KO) > Brite Hierarchies > Protein families: signaling and cellular processes > Transporters
- Transporters > Other transporters > Pores ion channels

Genes in model organisms:
- Escherichia coli K-12 MG1655: fepA
- Pseudomonas aeruginosa PAO1: pirA, pfeA

Cross-references:
- COG: COG4771
- GO: 0015620
- TC: 1.B.14.1.3 1.B.14.1.5 1.B.14.1.22

References:
- Cao Z and Klebba PE. Mechanisms of colicin binding and transport through outer membrane porins. Biochimie 84:399-412 (2002) doi:10.1016/S0300-9084(02)01455-4
- Ghysels B et al. The Pseudomonas aeruginosa pirA gene encodes a second receptor for ferrienterobactin and synthetic catecholate analogues. FEMS Microbiol Lett 246:167-74 (2005) doi:10.1016/j.femsle.2005.04.010
- Dean CR and Poole K. Expression of the ferric enterobactin receptor (PfeA) of Pseudomonas aeruginosa: involvement of a two-component regulatory system. Mol Microbiol 8:1095-103 (1993) PMID:8361354
